EC 2.7.11.31: [hydroxymethylglutaryl-CoA reductase (NADPH)] kinase (BRENDA) (part 4 of 9)

Protein in Homo sapiens: human [Stapleton 1996, Hopkins 2003, Beg 1984b]; human; colorectal carcinoma RKO cells [Wang 2002]; human; IDH4, IMr90 and WI38 fibroblasts [Wang 2003]; studied in [Winder 1999, Hamilton 2001, Zang 2004, Browne 2004, Li 2008, Viana 2008, Witczak 2008, McGee 2008, Osler 2008, Hardie 2008, Caligiuri 2008, Boyle 2008, Cao 2008, Miyamoto 2008, Iseli 2008, Han 2009, Irrcher 2008, Hegarty 2009, Oakhill 2009, McBride 2009, Choi 2010, Vazquez-Martin 2009, Zou 2008, Li 2010, Choi 2008]; studied in [Qin 2008, Scharl 2009, Kola 2008, Gusarova 2009, Hien 2010, Spasic 2009, Khanal 2010, Zhang 2009b, Singh 2020]; human; HAEC cell culture [Morrow 2003]; isozymes alpha1 and alpha2 [Crawford 2005]; patients with Cushings syndrome [Christ-Crain 2008]; PRKAA1 (Q13131) [Thali 2010, Sano 2013, Yu 2016]; PRKAA1 (Q13131), PRKAA2 (P54646) (AMPK subunit alpha-1a and alpha-2) [Rajamohan 2016]; PRKAA1 (Q13131), PRKAB1 (Q9Y478), PRKAG1 (P54619) (AMPKalpha1, AMPKbeta1, and AMPKgamma1) [Alesutan 2011]; PRKAA2 (P54646), PRKAB2 (O43741), PRKAG3 (Q9UGI9) (AMPKalpha2, AMPKbeta2, and AMPKgamma3) [Rajamohan 2010]
Natural substrates and products in Homo sapiens: ATP + [hydroxymethylglutaryl-CoA reductase (NADPH)] -> ADP + [hydroxymethylglutaryl-CoA reductase (NADPH)] phosphate [Stapleton 1996]; ATP + acetyl-CoA carboxylase -> ADP + phosphorylated acetyl-CoA carboxylase (the enzyme is involved in the regulation of hepatic lipids via its downstream effector acetyl-CoA carboxylase, enzyme inhibition leads to an increased level of triacylglycerols and accumulation of lipids, metformin decreases lipid accumulation, induced by high D-glucose levels, by activating the enzyme, the enzyme functions as energy intracellular sensor) [Zang 2004]; ATP + acetyl-CoA carboxylase -> ADP + phosphorylated acetyl-CoA carboxylase [Crawford 2005]; ATP + eukaryotic elongation factor 2 kinase -> ADP + phosphorylated eukaryotic elongation factor 2 kinase (phosphorylation at Ser398, the enzyme plays a regulatory role in eEF2 kinase activity, overview) [Browne 2004]; ATP + [acetyl-CoA carboxylase] -> ADP + [acetyl-CoA carboxylase] phosphate [Li 2008]; ATP + [endothelial nitric oxide synthase] -> ADP + [endothelial nitric oxide synthase] phosphate (AMPK-eNOS signalling, overview) [Li 2008]; lovostatin-induced endothelial progenitor cell to endothelial cell differentiation depends on AMPK, AMPK enhances the vasculogensis and angiogenesis of endothelial progenitor cells, overview [Li 2008]; AMP-activated protein kinase acts as a key energy sensor in regulating intracellular lysosomal protein degradation and is involved in proteasomal degradation of proteins, which allows the regulation of proteasomal activity under conditions of energy demand, mechanism, overview [Viana 2008]; AMP-activated protein kinase acts as a master regulator of cellular metabolism in skeletal muscle, biochemical regulation of AMPK by AMP, protein phosphatases, and its three known upstream kinases, LKB1, Ca2+/calmodulin-dependent protein kinase kinase, CaMKK, and transforming growth factor-beta activated kinase 1, TAK1. Physiological regulation of cellular metabolism in skeletal muscle, concerning glucose metabolism, glycogen synthesis, protein metabolism and degradation, lipid metabolism and lipolysis, detailed overview [Witczak 2008]; ATP + [histone deacetylase 5] -> ADP + [histone deacetylase 5] phosphate (AMP-activated protein kinase regulates GLUT4 transcription by phosphorylating histone deacetylase 5) [McGee 2008]; AMPK is activated in response to changes in the cellular energy charge and cellular stress via increases in the ATP-to-AMP ratio [McGee 2008]
Natural substrates and products in Homo sapiens: AMPK signaling influences glucose and lipid metabolisms, mitochondrial biogenesis, and gene transcription, playing a role in trained and obese physiological state, overview. AMPK is important in the molecular regulation of lipid oxidation in skeletal muscle and the energy balance through suppression of ATP-consuming anabolic pathways and enhancement of ATP-producing catabolic pathways, overview [Osler 2008]; AMP-activated protein kinase mediates glucocorticoid-induced metabolic changes representing a mechanism in Cushings syndrome, overview. activation of AMPK stimulates appetite in the hypothalamus and stimulates catabolic processes in the periphery [Christ-Crain 2008]; AMPK regulates the energy balance both at the cellular and whole body level, disorders of it are obesity, type 2 diabetes and the metabolic syndrome, overview. Activating mutations in AMPK can cause heart disease. AMPK is regulated by the AMP/ATP ratio and upstream kinases, e.g. CaMKKbeta and LBK1, overview. AMPK activation inhibits activation of the mammalian target-of-rapamycin pathway by the insulin/insulin-like growth factor-1 pathway, probably via phosphorylation of TSC2, an upstream regulator of mTOR [Hardie 2008]; AMPK is a sensor of the cellular energy status, it also exerts modulation of the fibrogenic properties of hepatic stellate cells, physiological effects of AMPK activation and inhibition, mechanism, AMPK activation regulates intracellular signaling pathways in hepatic stellate cells, overview [Caligiuri 2008]; ATP + [endothelial nitic oxide synthase] -> ADP + [endothelial nitic oxide synthase] phosphate (activates nitric oxide synthesis, mechanism, overview) [Boyle 2008]; ATP + p38 -> ADP + phospho-p38 (phosphorylation at Thr180/Thr182, p38 MAPK is a downstream signal of AMPK upon various stimuli, AMPK serves as a positive regulator for p38 Ser15 phosphorylation induced by UV radiation and H2O2 treatment) [Cao 2008]; ATP + p53 -> ADP + phospho-p53 (AMPK serves as a positive regulator for p38 Ser15 phosphorylation induced by UV radiation and H2O2 treatment) [Cao 2008]; ATP + PFK2 -> ADP + phospho-PFK2 (phosphorylation at Ser466 induced by UV radiation and H2O2 treatment) [Cao 2008]; ATP + [acetyl-CoA carboxylase] -> ADP + phospho-[acetyl-CoA carboxylase] (phosphorylation at Ser79) [Cao 2008]; AMP-activated protein kinase contributes to UV- and H2O2-induced apoptosis in human skin keratinocytes, AMPK serves as a negative feedback signal against UV-induced mammalian target of rapamycin, mTOR activation in a TSC2-dependent manner, AMPK plays important roles in UV-induced signal transduction ultimately leading to skin photoaging and even skin cancer, regulation, overview [Cao 2008]
Natural substrates and products in Homo sapiens: ATP + [Golgi-specific brefeldin A resistance factor 1] -> ADP + [Golgi-specific brefeldin A resistance factor 1] phosphate (phosphorylation at Thr1337 to induce disassembly of Golgi apparatus) [Miyamoto 2008]; AMP-activated protein kinase is involved in 8-chloro-cAMP-induced growth inhibition which proceeds via p38 MAPK and the metabolite 8-chloro-adenosine, AICAR must be phosphorylated to ZMP by adenosine kinases in order to activate AMPK, mechanism, overview [Han 2009]; AMP-activated protein kinase is involved in regulation of the activation of the PGC-1alpha promoter and PGC-1alpha expression in skeletal muscle cells, effect of AMPK activation on DNA binding and protein expression, overview [Irrcher 2008]; ATP + ubiquitin ligase Nedd4-2 -> ADP + phosphorylated ubiquitin ligase Nedd4-2 (activation) [Alesutan 2011]
Substrates and products in Homo sapiens: ATP + acetyl-CoA carboxylase -> ADP + [acetyl-CoA carboxylase] phosphate [Stapleton 1996, Winder 1999, Hamilton 2001]; ATP + adipose hormone-sensitive lipase -> ADP + [adipose hormone-sensitive lipase] phosphate [Stapleton 1996]; ATP + RNA-binding protein HUR -> ADP + ? (inhibits the protein by phosphorylation) [Wang 2002, Wang 2003]; ATP + acetyl-CoA carboxylase -> ADP + [acetyl-CoA carboxylase] phosphate (AMPK plays an important role in regulating malonyl-CoA levels through the phosphorylation of acetyl-CoA carboxylase) [Hopkins 2003]; conditions that elevate the AMP:ATP ratio in cells, such as growth factor depletion, hypoglycemia, ischemia in heart muscle, exercise in skeletal muscle, as well as treatment with arsenite, azide, oxidative agents and the pharmacological agent AICAR, which mimics the effect of AMP can cause activation of AMPK [Wang 2003]; ATP + [hydroxymethylglutaryl-CoA reductase (NADPH)] -> ADP + [hydroxymethylglutaryl-CoA reductase (NADPH)] phosphate [Beg 1984b]; ATP + adipose hormone-sensitive lipase -> ADP + adipose hormone-sensitive lipase phosphate [Winder 1999]; phosphorylates key target proteins that control flux through metabolic pathways of hepatic ketogenesis, cholesterol synthesis, adipocyte lipolysis and skeletal muscle fatty acid oxidation [Winder 1999]; ATP + acetyl-CoA carboxylase -> ADP + phosphorylated acetyl-CoA carboxylase (phosphorylation at Ser79, phosphorylation inhibits the acetyl-CoA carboxylase) [Zang 2004]; ATP + HMRSAMSGLHLVKRR -> ADP + ? (acetyl-CoA carboxylase-derived synthetic peptide substrate) [Crawford 2005]; ATP + eukaryotic elongation factor 2 kinase -> ADP + phosphorylated eukaryotic elongation factor 2 kinase (phosphorylation at Ser398 activates the eukaryotic elongation factor 2 kinase, no activity with the substrate mutant S398A) [Browne 2004]; ATP + [acetyl-CoA carboxylase] -> ADP + [acetyl-CoA carboxylase] phosphate (phosphorylation at Ser79) [Li 2008]; ATP + [endothelial nitric oxide synthase] -> ADP + [endothelial nitric oxide synthase] phosphate (phosphorylation at Ser1177) [Li 2008]; ATP + [histone deacetylase 5] -> ADP + [histone deacetylase 5] phosphate (phosphorylation at Ser259 and Ser498) [McGee 2008]; ATP + [endothelial nitic oxide synthase] -> ADP + [endothelial nitic oxide synthase] phosphate (phosphorylation by AMPK at Ser1177) [Boyle 2008]; ATP + p38 -> ADP + phospho-p38 (phosphorylation at Thr180/Thr182) [Cao 2008]; ATP + p53 -> ADP + phospho-p53 [Cao 2008]
Substrates and products in Homo sapiens: ATP + [Golgi-specific brefeldin A resistance factor 1] -> ADP + [Golgi-specific brefeldin A resistance factor 1] phosphate (a guanine nucleotide exchange factor for the ADP-ribosylation factor family associated with the Golgi apparatus, phosphorylation at Thr1337, phosphorylation site identification by mutational analysis) [Miyamoto 2008]; ATP + [peptide HMRSAMSGLHLVKRR] -> ADP + [peptide HMRSAMSGLHLVKRR] phosphate (i.e. SAMS peptide) [Iseli 2008]; ATP + [SAMS peptide] -> ADP + [SAMS peptide] phosphate [Han 2009]; AMPK phosphorylates histone deacetylase 5 (HDAC5) at Ser259 and Ser498 in primary myocytes [Hegarty 2009]; AMPK phosphorylates site 2 on glycogen synthase in cell-free assays [McBride 2009]; ATP + acetyl-CoA carboxylase -> ADP + [acetyl-CoA carboxylase]phosphate [Choi 2008]; ATP + acetyl-CoA carboxylase -> ADP + [acetyl-CoA carboxylase]phosphate (AMPKalpha can phosphorylate Ser79 of acetyl-CoA carboxylase) [Qin 2008]; ATP + acetyl-CoA carboxylase -> ADP + [acetyl-CoA carboxylase]phosphate (AMPK alpha phosphorylates at Ser79) [Gusarova 2009]; ATP + PKZeta -> ? (AMPK alpha phosphorylates PKZeta on residue Thr410 within the PKCzeta activation loop) [Gusarova 2009]; ATP + acetyl-CoA carboxylase -> ADP + phosphorylated acetyl-CoA carboxylase [Zhang 2009b]; ATP + 3-mercaptopyruvate sulfurtransferase -> ADP + phosphorylated 3-mercaptopyruvate sulfurtransferase [Thali 2010]; ATP + acylamino-acid-releasing enzyme -> ADP + phosphorylated acylamino-acid-releasing enzyme [Thali 2010]; ATP + adenylate kinase isoenzyme 1 -> ADP + phosphorylated adenylate kinase isoenzyme 1 [Thali 2010]; ATP + band 3 anion transport protein -> ADP + phosphorylated band 3 anion transport protein [Thali 2010]; ATP + beta actin -> ADP + phosphorylated beta actin [Thali 2010]; ATP + bisphosphoglycerate mutase -> ADP + phosphorylated bisphosphoglycerate mutase [Thali 2010]; ATP + carbonic anhydrase 1 -> ADP + phosphorylated carbonic anhydrase 1 [Thali 2010]; ATP + catalase -> ADP + phosphorylated catalase [Thali 2010]; ATP + cytoplasmic malate dehydrogenase -> ADP + phosphorylated cytoplasmic malate dehydrogenase [Thali 2010]; ATP + dihydropteridine reductase -> ADP + phosphorylated dihydropteridine reductase [Thali 2010]; ATP + DNA damage-binding protein 1 -> ADP + phosphorylated DNA damage-binding protein 1 [Thali 2010]; ATP + erythrocyte spectrin alpha chain -> ADP + phosphorylated erythrocyte spectrin alpha chain [Thali 2010]; ATP + erythrocyte spectrin beta chain -> ADP + phosphorylated erythrocyte spectrin beta chain [Thali 2010]
Substrates and products in Homo sapiens: ATP + flavin reductase -> ADP + phosphorylated flavin reductase [Thali 2010]; ATP + glutathione S-transferase omega-1 -> ADP + phosphorylated glutathione S-transferase omega-1 [Thali 2010]; ATP + glutathione synthetase -> ADP + phosphorylated glutathione synthetase [Thali 2010]; ATP + peroxiredoxin-2 -> ADP + phosphorylated peroxiredoxin-2 [Thali 2010]; ATP + peroxiredoxin-6 -> ADP + phosphorylated peroxiredoxin-6 [Thali 2010]; ATP + phosphoglycerate kinase 1 -> ADP + phosphorylated phosphoglycerate kinase 1 [Thali 2010]; ATP + phosphoribosylformylglycinamidine synthase -> ADP + phosphorylated phosphoribosylformylglycinamidine synthase [Thali 2010]; ATP + proteasome subunit alpha type-1 -> ADP + phosphorylated proteasome subunit alpha type-1 [Thali 2010]; ATP + proteasome subunit alpha type-7 -> ADP + phosphorylated proteasome subunit alpha type-7 [Thali 2010]; ATP + purine nucleoside phosphorylase -> ADP + phosphorylated purine nucleoside phosphorylase [Thali 2010]; ATP + S-formylglutathione hydrolase -> ADP + phosphorylated S-formylglutathione hydrolase [Thali 2010]; ATP + selenium binding protein 1 -> ADP + phosphorylated selenium binding protein 1 [Thali 2010]; ATP + thioredoxin-like protein 1 -> ADP + phosphorylated thioredoxin-like protein 1 [Thali 2010]; ATP + transaldolase -> ADP + phosphorylated transaldolase [Thali 2010]; ATP + transferrin -> ADP + phosphorylated transferrin [Thali 2010]; ATP + ubiquitin carboxyl-terminal hydrolase 13 -> ADP + phosphorylated ubiquitin carboxyl-terminal hydrolase 13 [Thali 2010]; ATP + ubiquitin carboxyl-terminal hydrolase 14 -> ADP + phosphorylated ubiquitin carboxyl-terminal hydrolase 14 [Thali 2010]; ATP + ubiquitin carboxyl-terminal hydrolase 5 -> ADP + phosphorylated ubiquitin carboxyl-terminal hydrolase 5 [Thali 2010]; ATP + ubiquitin-activating enzyme E1 -> ADP + phosphorylated ubiquitin-activating enzyme E1 [Thali 2010]; ATP + valosin-containing protein -> ADP + phosphorylated valosin-containing protein [Thali 2010]; identification of putative AMPK targets in hemoglobin-depleted lysates of erythrocytes, including metabolic enzymes, cytoskeletal proteins and enzymes involved in the oxidative stress response, cloning and recombinant expression [Thali 2010]; ATP + biotin-GGHMRSAMSGLHLVKRR-NH2 -> ADP + phosphorylated biotin-GGHMRSAMpSGLHLVKRR-NH2 (i.e. SAMS peptide, a peptide derived from residues 73-85 of rat acetyl-CoA carboxylase in which Ser77 is mutated to Ala and the AMPK phosphorylation site is Ser79) [Rajamohan 2016, Yu 2016]
Substrates and products in Homo sapiens: ATP + ubiquitin ligase Nedd4-2 -> ADP + phosphorylated ubiquitin ligase Nedd4-2 [Alesutan 2011]; ATP + Cy5-SAMS peptide -> ADP + phosphorylated Cy5-SAMS peptide [Rajamohan 2010]; ATP + [acetyl-CoA carboxylase] -> ADP + [acetyl-CoA carboxylase] phosphate [Singh 2020]
Cofactors in Homo sapiens: ATP [Zang 2004, Crawford 2005, Browne 2004, Li 2008, Viana 2008, Witczak 2008, McGee 2008, Osler 2008, Hardie 2008, Boyle 2008, Cao 2008, Miyamoto 2008, Iseli 2008, Han 2009, Irrcher 2008, Oakhill 2009, Thali 2010, Rajamohan 2016, Alesutan 2011, Rajamohan 2010]; AMP [Yu 2016]
Metals and ions in Homo sapiens: Mg2+ (requirement, actual substrate: MgATP2-) [Beg 1984b]; Mg2+ [Browne 2004, Li 2008, Viana 2008, Witczak 2008, McGee 2008, Osler 2008, Hardie 2008, Boyle 2008, Cao 2008, Miyamoto 2008, Iseli 2008, Han 2009, Irrcher 2008]; Ca2+ (increases in intracellular Ca2+ levels activate AMPK is via the activation of CaMKKs, mechanism, overview) [Witczak 2008]; Mg2+ (Asp-157 within the DFG motif is required for binding the Mg2+ ion that co-ordinates beta and gamma phosphates of Mg2+-ATP in the active site) [Oakhill 2009]; Mg2+ (required) [Thali 2010, Rajamohan 2016, Alesutan 2011, Rajamohan 2010]
Activators (+) in Homo sapiens: 5'-AMP [Stapleton 1996, Wang 2002, Hopkins 2003, Wang 2003, Hamilton 2001, Morrow 2003]; 5-amino-4-imidazolecarboxamide ribotide [Wang 2003]; Reductase kinase kinase (activation, i.e. EC 2.7.1.110, in the presence of MgATP2-) [Beg 1984b]; 5-amino-4-imidazolecarboxamide ribonucleoside [Morrow 2003]; AMP (dependent on) [Zang 2004]; metformin (increases the activating phosphorylation of the enzyme at Thr172 of the alpha-subunit by 3.6fold) [Zang 2004]; phosphorylation activates the enzyme [Zang 2004]; 5-amino-4-imidazolecarboxamide riboside [Browne 2004]; cAMP (dependent on, stimulates) [Browne 2004]; ATP depletion activates the enzyme [Browne 2004]; 5-aminoimidazole-4-carboxamide-1-beta-D-ribonucleoside (i.e. AICAR) [Li 2008, McGee 2008, Cao 2008]; AMP [Li 2008, Viana 2008, McGee 2008, Christ-Crain 2008, Caligiuri 2008, Cao 2008, Miyamoto 2008, Han 2009, Irrcher 2008, Thali 2010, Alesutan 2011]; lovastatin (increases AMPK phosphorylation /activation) [Li 2008]; vascular endothelial growth factor (activates AMPK in endothelial progenitor cells by phosphorylation at Ser172) [Li 2008]; 5-aminoimidazole-4-carboxamide-1-beta-D-ribonucleoside (i.e. AICAR, decreases class III PI3-kinase binding to beclin-1, and this effect counteracts and reverses the known positive effect of AMPK activity on autophagy, and AICAR inhibits the proteasomal degradation of proteins in lysosomes by an AMPK-dependent mechanism, but inhibits autophagy by an AMPK-independent mechanism) [Viana 2008]; metformin [Viana 2008, Christ-Crain 2008, Hardie 2008, Singh 2020]; 5'-AMP (the gamma subunit of AMPK contains adenine nucleotide binding sites that facilitate the direct interaction of AMP with the AMPK heterotrimer. AMP regulates the activity of AMPK via the inhibition of AMPK dephosphorylation by protein phosphatases) [Witczak 2008]; 5-aminoimidazole-4-carboxamide 1-beta-D-ribofuranoside (i.e. AICAR, the pharmacological compound transported into cells by the adenosine transporter, and then metabolized by the enzyme adenosine kinase into 5-aminoimidazole-4-carboxamide 1-b-D-ribofuranosyl monophosphate, ZMP, an AMP analogue, which then functions like endogenous AMP by binding to the Bateman domains of AMPK and promoting allosteric activation of the kinase, AICAR does not alter endogenous levels of AMP or ATP, ZMP might prevent the dephosphorylation of AMPK by inhibition of AMP-sensitive phosphatases) [Witczak 2008]; Ca2+/calmodulin-dependent protein kinase kinase (i.e. CaMKKalpha/beta, increases AMPK activity regulating AMPK in a Ca2+/calmodulin-dependent, AMP-independent manner, overview) [Witczak 2008]
Activators (+) in Homo sapiens: dinitrophenol (a cellular metabolic poison that activates AMPK in numerous cell types, including skeletal muscle, mechanism, overview) [Witczak 2008]; interleukin-6 (activates AMPK in skeletal muscle by increasing the phosphorylation of Thr172 of AMPK) [Witczak 2008]; metformin (i.e. N,N-dimethylimidodicarbonimidic diamide, one of the most commonly prescribed drugs for the treatment of type 2 diabetes, increases the activity of AMPK in skeletal muscle, mechanism, loss of TAK1 protein prevents the metformin-induced activation of AMPK, overview) [Witczak 2008]; AMPKalpha needs to be activated by phosphorylation on Thr172 [Witczak 2008]; pioglitazone (i.e. 5-((4-(2-(5-ethyl-2-pyridinyl)ethoxy)-phenyl)methyl)-(+)-2,4-thiazolidinedione, a drug that is used to treat type 2 diabetes, a thiazolidinedione, reduces blood glucose levels in humans via activation of AMPK in skeletal muscle) [Witczak 2008]; rosiglitazone (i.e. 5-((4-(2-(methyl-2-pyridinylamino)ethoxy)phenyl)methyl)-2,4-thiazol-idinedione, a drug that is used to treat type 2 diabetes, a thiazolidinedione, reduces blood glucose levels in humans via activation of AMPK in skeletal muscle) [Witczak 2008]; rotenone (a cellular metabolic poison that activates AMPK in numerous cell types, including skeletal muscle, mechanism, overview) [Witczak 2008]; the enzyme is activated by phosphorylation at Thr172 in the alpha subunit activation T-loop [McGee 2008]; 9-fluoro-11beta,17,21-trihydroxy-16alpha-methylpregna-1,4-diene-3,20-dione [Christ-Crain 2008]; glucocorticoid (treatment inhibits AMPK activity in rat adipose tissue and heart, while stimulating it in the liver and hypothalamus, similar to activity in vitro in the primary adipose and hypothalamic cells) [Christ-Crain 2008]; 5'-AMP (up to 10fold activation, AMP also promotes net phosphorylation at a critical threonine residue Thr172 within the kinase domain that can generate a further 100fold activation, the combined effect being 1000fold) [Hardie 2008]; leptin (the classical adipokine, released from adipocytes, stimulates the alpha2 isoform of AMPK and hence fatty acid oxidation in skeletal muscle) [Hardie 2008]; activating phosphorylation of AMPK at Thr172 of the alpha-subunit, e.g. by CaMKKbeta or LBK1, dephosphorylation by phosphatase PP2C [Hardie 2008]; thiazolidinediones [Hardie 2008]; 5-aminoimidazole-4-carboxamide-1-beta-D-ribonucleoside (i.e. AICAR, the activation of AMPK negatively modulates the activated phenotype of hepatic stellate cells, AMPKactivation does not reduce PDGF-dependent activation of extracellular signal-regulated kinase, ERK, or Akt, but blocks in cell cycle progression, physiological effects of AMPK activation and inhibition, mechanism, overview) [Caligiuri 2008]
Activators (+) in Homo sapiens: adiponectin [Caligiuri 2008]; AMP (AMP-binding to AMPK inhibits dephosphorylation at Thr172) [Boyle 2008]; activation of AMPK requires phosphorylation at Thr172 by an AMPK kinases, e.g. LKB1 and Ca2+/calmodulin-dependent kinase kinase, CaMKK [Boyle 2008]; rosiglitazone (stimulates an increase in the ADP/ATP ratio and AMPK activity essentially involving LKB1 and leading to activation of nitric oxide synthesis in human aortic endothelial cells, the stimulation of AMPK and NO synthesis by rosiglitazone is unaffected by the peroxisome proliferator-activated receptor-gamma inhibitor GW9662 or by STO-609, overview) [Boyle 2008]; UV and H2O2 induce AMPK activation through Thr172 phosphorylation, UV and H2O2 also phosphorylate LKB1, an upstream signal of AMPK, in an epidermal growth factor receptor-dependent manner, overview. SB203580, a p38 inhibitor, does not affect AMPK activation [Cao 2008]; 2-deoxyglucose (blocks glucose utilization and increases the intracellular AMP concentration, activation is suppressed by compound C) [Miyamoto 2008]; 5-aminoimidazole-4-carboxamide-1-beta-D-ribonucleoside (i.e. AICAR, an AMP-activated protein kinase specific activator) [Miyamoto 2008]; AMP (4.4fold activation at up to 0.08 mM) [Iseli 2008]; phosphorylation of AMPK activates the enzyme [Iseli 2008]; 5-aminoimidazole-4-carboxamide-1-beta-D-ribonucleoside (i.e. AICAR, a potent agonist of AMPK, activates AMPK activation by p38 MAPK, AICAR must be phosphorylated itself to ZMP by adenosine kinases in order to activate AMPK) [Han 2009]; 8-chloro-cAMP (induces AMPK phosphorylation) [Han 2009]; 5-aminoimidazole-4-carboxamide-1-beta-D-ribonucleoside (i.e. AICAR, activates AMPK and increases PGC-1alpha expression) [Irrcher 2008]; phosphorylation of AMPK at Thr172 of the alpha-subunit activates the enzyme [Irrcher 2008]; 5-aminoimidazole-4-carboxamide riboside (AICAR, activates AMPK, whereby increasing the rate of fatty acid oxidation in isolated human muscle strips and cultured human skeletal muscle cells. In isolated human muscle strips, AICAR induces glucose uptake, that is associated with increased translocation of the glucose transporter, GLUT4, to the plasma membrane) [Hegarty 2009]; A-769662 (small molecule direct activator of AMPK, increases glucose uptake in both L6 myotubes and primary myotubes) [Hegarty 2009]; in healthy humans, an acute bout of exercise activates AMPK in an isoform and intensity-dependent manner [Hegarty 2009]; activation of the alpha2 isoform of AMPK in response to exercise in human muscle, is much greater in the glycogen-depleted state. In humans with McArdle's disease (glycogen storage disease V), the activation of AMPK-alpha2 in response to a moderate level of exercise (which is all these subjects can tolerate) is significantly higher than in the controls [McBride 2009]

References:
[Stapleton 1996] Stapleton, D.; Mitchelhill, K.I.; Gao, G.; Widmer, J.; Michell, B.J.; Teh, T.; House, C.M.; Fernandez, C.S.; Cox, T.; Witters, L.A.; Kemp, B.E. Mammalian AMP-activated protein kinase subfamily (1996), J. Biol. Chem., 271, 611-614.
[Wang 2002] Wang, W.; Fan, J.; Yang, X.; Furer-Galban, S.; Lopez de Silanes, I.; von Kobbe, C.; Guo, J.; Georas, S.N.; Foufelle, F.; Hardie, D.G.; Carling, D.; Gorospe, M. AMP-activated kinase regulates cytoplasmic HuR (2002), Mol. Cell. Biol., 22, 3425-3436.
[Hopkins 2003] Hopkins, T.A.; Dyck, J.R.B.; Lopaschuk, G.D. AMP-activated protein kinase regulation of fatty acid oxidation in the ischaemic heart (2003), Biochem. Soc. Trans., 31, 207-212.
[Wang 2003] Wang, W.; Yang, X.; Lopez de Silanes, I.; Carling, D.; Gorospe, M. Increased AMP:ATP ratio and AMP-activated protein kinase activity during cellular senescence linked to reduced HuR function (2003), J. Biol. Chem., 278, 27016-27023.
[Beg 1984b] Beg, Z.H.; Stonik, J.A.; Brewer, B. Human hepatic 3-hydroxy-3-methylglutaryl coenzyme A reductase: evidence for the regulation of enzymic activity by a bicyclic phosphorylation cascade (1984), Biochem. Biophys. Res. Commun., 119, 488-498.
[Winder 1999] Winder, W.W.; Hardie, D.G. AMP-activated protein kinase, a metabolic master switch: possible roles in type 2 diabetes (1999), Am. J. Physiol., 277, E1-10.
[Hamilton 2001] Hamilton, S.R.; Stapleton, D.; O'Donnell, J.B.; Kung, J.T.; Dalal, S.R.; Kemp, B.E.; Witters, L.A. An activating mutation in the g1 subunit of the AMP-activated protein kinase (2001), FEBS Lett., 500, 163-168.
[Morrow 2003] Morrow, V.A.; Foufelle, F.; Connell, J.M.; Petrie, J.R.; Gould, G.W.; Salt, I.P. Direct activation of AMP-activated protein kinase stimulates nitric-oxide synthesis in human aortic endothelial cells (2003), J. Biol. Chem., 278, 31629-31639.
[Zang 2004] Zang, M.; Zuccollo, A.; Hou, X.; Nagata, D.; Walsh, K.; Herscovitz, H.; Brecher, P.; Ruderman, N.B.; Cohen, R.A. AMP-activated protein kinase is required for the lipid-lowering effect of metformin in insulin-resistant human HepG2 cells (2004), J. Biol. Chem., 279, 47898-47905.
[Crawford 2005] Crawford, R.M.; Treharne, K.J.; Best, O.G.; Muimo, R.; Riemen, C.E.; Mehta, A A novel physical and functional association between nucleoside diphosphate kinase A and AMP-activated protein kinase alpha1 in liver and lung (2005), Biochem. J., 392, 201-209.
[Browne 2004] Browne, G.J.; Finn, S.G.; Proud, C.G. Stimulation of the AMP-activated protein kinase leads to activation of eukaryotic elongation factor 2 kinase and to its phosphorylation at a novel site, serine 398 (2004), J. Biol. Chem., 279, 12220-12231.
[Li 2008] Li, X.; Han, Y.; Pang, W.; Li, C.; Xie, X.; Shyy, J.Y.; Zhu, Y. AMP-activated protein kinase promotes the differentiation of endothelial progenitor cells (2008), Arterioscler. Thromb. Vasc. Biol., 28, 1789-1795.
[Viana 2008] Viana, R.; Aguado, C.; Esteban, I.; Moreno, D.; Viollet, B.; Knecht, E.; Sanz, P. Role of AMP-activated protein kinase in autophagy and proteasome function (2008), Biochem. Biophys. Res. Commun., 369, 964-968.
[Witczak 2008] Witczak, C.A.; Sharoff, C.G.; Goodyear, L.J. AMP-activated protein kinase in skeletal muscle: from structure and localization to its role as a master regulator of cellular metabolism (2008), Cell. Mol. Life Sci., 65, 3737-3755.
[McGee 2008] McGee, S.L.; van Denderen, B.J.; Howlett, K.F.; Mollica, J.; Schertzer, J.D.; Kemp, B.E.; Hargreaves, M. AMP-activated protein kinase regulates GLUT4 transcription by phosphorylating histone deacetylase 5 (2008), Diabetes, 57, 860-867.
[Osler 2008] Osler, M.E.; Zierath, J.R. Adenosine 5-monophosphate-activated protein kinase regulation of fatty acid oxidation in skeletal muscle (2008), Endocrinology, 149, 935-941.
[Christ-Crain 2008] Christ-Crain, M.; Kola, B.; Lolli, F.; Fekete, C.; Seboek, D.; Wittmann, G.; Feltrin, D.; Igreja, S.C.; Ajodha, S.; Harvey-White, J.; Kunos, G.; Mueller, B.; Pralong, F.; Aubert, G.; Arnaldi, G.; Giacchetti, G.; Boscaro, M.; Grossman, A.B.; Korbonits, M. AMP-activated protein kinase mediates glucocorticoid-induced metabolic changes: a novel mechanism in Cushings syndrome (2008), FASEB J., 22, 1672-1683.
[Hardie 2008] Hardie, D.G. Role of AMP-activated protein kinase in the metabolic syndrome and in heart disease (2008), FEBS Lett., 582, 81-89.
[Caligiuri 2008] Caligiuri, A.; Bertolani, C.; Guerra, C.T.; Aleffi, S.; Galastri, S.; Trappoliere, M.; Vizzutti, F.; Gelmini, S.; Laffi, G.; Pinzani, M.; Marra, F. Adenosine monophosphate-activated protein kinase modulates the activated phenotype of hepatic stellate cells (2008), Hepatology, 47, 668-676.
[Boyle 2008] Boyle, J.G.; Logan, P.J.; Ewart, M.; Reihill, J.A.; Ritchie, S.A.; Connell, J.M.; Cleland, S.J.; Salt, I.P. Rosiglitazone stimulates nitric oxide synthesis in human aortic endothelial cells via AMP-activated protein kinase (2008), J. Biol. Chem., 283, 11210-11217.
[Cao 2008] Cao, C.; Lu, S.; Kivlin, R.; Wallin, B.; Card, E.; Bagdasarian, A.; Tamakloe, T.; Chu, W.M.; Guan, K.L.; Wan, Y. AMP-activated protein kinase contributes to UV- and H2O2-induced apoptosis in human skin keratinocytes (2008), J. Biol. Chem., 283, 28897-28908.
[Miyamoto 2008] Miyamoto, T.; Oshiro, N.; Yoshino, K.; Nakashima, A.; Eguchi, S.; Takahashi, M.; Ono, Y.; Kikkawa, U.; Yonezawa, K. AMP-activated protein kinase phosphorylates Golgi-specific brefeldin A resistance factor 1 at Thr1337 to induce disassembly of Golgi apparatus (2008), J. Biol. Chem., 283, 4430-4438.
[Iseli 2008] Iseli, T.J.; Oakhill, J.S.; Bailey, M.F.; Wee, S.; Walter, M.; van Denderen, B.J.; Castelli, L.A.; Katsis, F.; Witters, L.A.; Stapleton, D.; Macaulay, S.L.; Michell, B.J.; Kemp, B.E. AMP-activated protein kinase subunit interactions: beta1:gamma1 association requires beta1 Thr-263 and Tyr-267 (2008), J. Biol. Chem., 283, 4799-4807.
[Han 2009] Han, J.H.; Ahn, Y.H.; Choi, K.Y.; Hong, S.H. Involvement of AMP-activated protein kinase and p38 mitogen-activated protein kinase in 8-Cl-cAMP-induced growth inhibition (2009), J. Cell. Physiol., 218, 104-112.
[Irrcher 2008] Irrcher, I.; Ljubicic, V.; Kirwan, A.F.; Hood, D.A. AMP-activated protein kinase-regulated activation of the PGC-1alpha promoter in skeletal muscle cells (2008), PLoS ONE, 3, e3614.
[Hegarty 2009] Hegarty, B.D.; Turner, N.; Cooney, G.J.; Kraegen, E.W. Insulin resistance and fuel homeostasis: the role of AMP-activated protein kinase (2009), Acta Physiol. (Oxf.), 196, 129-145.
[Oakhill 2009] Oakhill, J.S.; Scott, J.W.; Kemp, B.E. Structure and function of AMP-activated protein kinase (2009), Acta Physiol. (Oxf.), 196, 3-14.
[McBride 2009] McBride, A.; Hardie, D.G. AMP-activated protein kinase--a sensor of glycogen as well as AMP and ATP? (2009), Acta Physiol. (Oxf.), 196, 99-113.
[Choi 2010] Choi, J.S.; Park, C.; Jeong, J.W. AMP-activated protein kinase is activated in Parkinsons disease models mediated by 1-methyl-4-phenyl-1,2,3,6-tetrahydropyridine (2010), Biochem. Biophys. Res. Commun., 391, 147-151.
[Vazquez-Martin 2009] Vazquez-Martin, A.; Oliveras-Ferraros, C.; Menendez, J.A. The active form of the metabolic sensor: AMP-activated protein kinase (AMPK) directly binds the mitotic apparatus and travels from centrosomes to the spindle midzone during mitosis and cytokinesis (2009), Cell Cycle, 8, 2385-2398.
[Zou 2008] Zou, M.H.; Wu, Y. AMP-activated protein kinase activation as a strategy for protecting vascular endothelial function (2008), Clin. Exp. Pharmacol. Physiol., 35, 535-545.
[Li 2010] Li, C.; Keaney, J.F. AMP-activated protein kinase: a stress-responsive kinase with implications for cardiovascular disease (2010), Curr. Opin. Pharmacol., 10, 111-115.
[Choi 2008] Choi, H.C.; Song, P.; Xie, Z.; Wu, Y.; Xu, J.; Zhang, M.; Dong, Y.; Wang, S.; Lau, K.; Zou, M.H. Reactive nitrogen species is required for the activation of the AMP-activated protein kinase by statin in vivo (2008), J. Biol. Chem., 283, 20186-20197.
[Qin 2008] Qin, S.; De Vries, G.W. alpha2 But not alpha1 AMP-activated protein kinase mediates oxidative stress-induced inhibition of retinal pigment epithelium cell phagocytosis of photoreceptor outer segments (2008), J. Biol. Chem., 283, 6744-6751.
[Scharl 2009] Scharl, M.; Paul, G.; Barrett, K.E.; McCole, D.F. AMP-activated protein kinase mediates the interferon-gamma-induced decrease in intestinal epithelial barrier function (2009), J. Biol. Chem., 284, 27952-27963.
[Kola 2008] Kola, B. Role of AMP-activated protein kinase in the control of appetite (2008), J. Neuroendocrinol., 20, 942-951.
[Gusarova 2009] Gusarova, G.A.; Dada, L.A.; Kelly, A.M.; Brodie, C.; Witters, L.A.; Chandel, N.S.; Sznajder, J.I. Alpha1-AMP-activated protein kinase regulates hypoxia-induced Na,K-ATPase endocytosis via direct phosphorylation of protein kinase C zeta (2009), Mol. Cell. Biol., 29, 3455-3464.
[Hien 2010] Hien, T.T.; Kim, H.G.; Han, E.H.; Kang, K.W.; Jeong, H.G. Molecular mechanism of suppression of MDR1 by puerarin from Pueraria lobata via NF-kappaB pathway and cAMP-responsive element transcriptional activity-dependent up-regulation of AMP-activated protein kinase in breast cancer MCF-7/adr cells (2010), Mol. Nutr. Food Res., 54, 918-928.
[Spasic 2009] Spasic, M.R.; Callaerts, P.; Norga, K.K. AMP-activated protein kinase (AMPK) molecular crossroad for metabolic control and survival of neurons (2009), Neuroscientist, 15, 309-316.
[Khanal 2010] Khanal, P.; Oh, W.K.; Thuong, P.T.; Cho, S.D.; Choi, H.S. 24-hydroxyursolic acid from the leaves of the Diospyros kaki (Persimmon) induces apoptosis by activation of AMP-activated protein kinase (2010), Planta Med., 76, 689-693.
[Zhang 2009b] Zhang, H.S.; Wu, M.R. SIRT1 regulates Tat-induced HIV-1 transactivation through activating AMP-activated protein kinase (2009), Virus Res., 146, 51-57.
[Thali 2010] Thali, R.F.; Tuerk, R.D.; Scholz, R.; Yoho-Auchli, Y.; Brunisholz, R.A.; Neumann, D. Novel candidate substrates of AMP-activated protein kinase identified in red blood cell lysates (2010), Biochem. Biophys. Res. Commun., 398, 296-301.
[Sano 2013] Sano, S.; Sakagami, R.; Sekiguchi, M.; Hidaka, M. Stabilization of MAPO1 by specific binding with folliculin and AMP-activated protein kinase in O6-methylguanine-induced apoptosis (2013), Biochem. Biophys. Res. Commun., 430, 810-815.
[Rajamohan 2016] Rajamohan, F.; Reyes, A.R.; Frisbie, R.K.; Hoth, L.R.; Sahasrabudhe, P.; Magyar, R.; Landro, J.A.; Withka, J.M.; Caspers, N.L.; Calabrese, M.F.; Ward, J.; Kurumbail, R.G. Probing the enzyme kinetics, allosteric modulation and activation of alpha1- and alpha2-subunit-containing AMP-activated protein kinase (AMPK) heterotrimeric complexes by pharmacological and physiological activators (2016), Biochem. J., 473, 581-592.
[Yu 2016] Yu, D.; Peng, Y.; Ayaz-Guner, S.; Gregorich, Z.R.; Ge, Y. Comprehensive characterization of AMP-activated protein kinase catalytic domain by top-down mass spectrometry (2016), J. Am. Soc. Mass Spectrom., 27, 220-232.
[Alesutan 2011] Alesutan, I.; Foeller, M.; Sopjani, M.; Dermaku-Sopjani, M.; Zelenak, C.; Froehlich, H.; Velic, A.; Fraser, S.; Kemp, B.E.; Seebohm, G.; Voelkl, H.; Lang, F. Inhibition of the heterotetrameric K+ channel KCNQ1/KCNE1 by the AMP-activated protein kinase (2011), Mol. Membr. Biol., 28, 79-89.
[Rajamohan 2010] Rajamohan, F.; Harris, M.S.; Frisbie, R.K.; Hoth, L.R.; Geoghegan, K.F.; Valentine, J.J.; Reyes, A.R.; Landro, J.A.; Qiu, X.; Kurumbail, R.G. Escherichia coli expression, purification and characterization of functional full-length recombinant alpha2beta2gamma3 heterotrimeric complex of human AMP-activated protein kinase (2010), Protein Expr. Purif., 73, 189-197.
[Singh 2020] Singh, S.; Singh, P.K.; Suhail, H.; Arumugaswami, V.; Pellett, P.E.; Giri, S.; Kumar, A. Adenosine monophosphate-activated protein kinase restricts Zika virus replication in endothelial cells by potentiating innate antiviral responses and inhibiting glycolysis (2020), J. Immunol., 204, 1810-1824 .